# hsa-miR-147a

Organism: Homo sapiens
Source: miRTarBase
Content: experimentally tested microRNA to target interactions; genes are those of the organism named

Repressed targets with strong evidence (9):
- MCM3 (minichromosome maintenance complex component 3): Luciferase reporter assay, Microarray, qRT-PCR, Western blot; PMID 23028679
- PSMA3 (proteasome 20S subunit alpha 3): Luciferase reporter assay, Microarray, qRT-PCR, Western blot; PMID 23028679
- SLC22A3 (solute carrier family 22 member 3): Luciferase reporter assay; PMID 27417586
- HIF3A (hypoxia inducible factor 3 subunit alpha): Luciferase reporter assay, qRT-PCR, Western blot; PMID 27260617
- VEGFA (vascular endothelial growth factor A): ELISA, Luciferase reporter assay (site GCTGTGCTTTGGGGATTCCCTCCACATGC); PMID 18320040
- CAPN2 (calpain 2): Luciferase reporter assay, Western blotting, Immunoprecipitaion (IP), qRT-PCR; PMID 33731671
- COXFA4 (cytochrome c oxidase associated subunit FA4): Luciferase reporter assay, Microarray, qRT-PCR, Western blot; PMID 23028679
- BRMS1 (BRMS1 transcriptional repressor and anoikis regulator): Luciferase reporter assay, Western blotting, qRT-PCR; PMID 31628639
- CCL5 (C-C motif chemokine ligand 5): Luciferase reporter assay, Western blotting, Immunohistochemistry (IHC), Immunofluorescence, qRT-PCR (site AGGGCCCAGAUUCUACCACACAG); PMID 31884861

Tested and not found to be a functional target (1):
- ACVR1C (activin A receptor type 1C): Luciferase reporter assay, Reporter assay; PMID 21224400

Weak evidence from HITS-CLIP, PMID 19536157 (4):
- AR (androgen receptor)
- CREB5 (cAMP responsive element binding protein 5)
- MAZ (MYC associated zinc finger protein)
- MS4A1 (membrane spanning 4-domains A1)

Weak evidence from HITS-CLIP, PMID 21572407 (4):
PPP1R16B, SLC35F6, SDK2, CREBRF

Weak evidence from HITS-CLIP, PMID 22927820 (1):
- PPID (peptidylprolyl isomerase D)

Weak evidence from HITS-CLIP, PMID 23313552 (11):
ZNF529 NHSL2 GFRA1 SLC43A3 RHOG LHFPL6 CAMKK2 MRPL37 FGF14 FHL2 P3H2

Weak evidence from HITS-CLIP, PMID 23824327 (14):
- STC2 (stanniocalcin 2)
- PPY (pancreatic polypeptide)
- IL1RAPL1 (interleukin 1 receptor accessory protein like 1)
- TNFAIP8 (TNF alpha induced protein 8)
- POU2F1 (POU class 2 homeobox 1)
- UNC13A (unc-13 homolog A)
- ZNF548 (zinc finger protein 548)
- SLC22A6 (solute carrier family 22 member 6)
- RPSA2 (ribosomal protein SA 2)
- SEMA6A (semaphorin 6A)
- ELFN1 (extracellular leucine rich repeat and fibronectin type III domain containing 1)
- ZNF28 (zinc finger protein 28)
- TTLL7 (tubulin tyrosine ligase like 7)
- C15orf61 (chromosome 15 open reading frame 61)

Weak evidence from HITS-CLIP, PMID 24906430 (23):
- TSC22D2 (TSC22 domain family member 2)
- MITF (melanocyte inducing transcription factor)
- CDH12 (cadherin 12)
- ZNF860 (zinc finger protein 860)
- NCDN (neurochondrin)
- SSX2B (SSX family member 2B)
- ADAT2 (adenosine deaminase tRNA specific 2)
- TRIOBP (TRIO and F-actin binding protein)
- SBK1 (SH3 domain binding kinase 1)
- SATB1 (SATB homeobox 1)
- CNTF (ciliary neurotrophic factor)
- CDK15 (cyclin dependent kinase 15)
- CARNS1 (carnosine synthase 1)
- ZEB1 (zinc finger E-box binding homeobox 1)
- JAKMIP2 (janus kinase and microtubule interacting protein 2)
- HS6ST3 (heparan sulfate 6-O-sulfotransferase 3)
- SSX2 (SSX family member 2)
- UBLCP1 (ubiquitin like domain containing CTD phosphatase 1)
- TMEM130 (transmembrane protein 130)
- VSNL1 (visinin like 1)
- TGFBR2 (transforming growth factor beta receptor 2)
- CHST11 (carbohydrate sulfotransferase 11)
- PPP2R1B (protein phosphatase 2 scaffold subunit Abeta)

Weak evidence from HITS-CLIP, PMID 27418678 (19):
CACNA1A, COA7, EFNB1, ERVMER34-1, FBRSL1, GLRA2, KCNB1, MAF, MAP2, NOS1, PLAAT3, PLXDC2, PNP, RSPO1, RUNX1T1, SERINC1, SLC2A12, SRD5A3, ZNF738

Weak evidence from HITS-CLIP, PMID 28735896 (1):
- LAD1 (ladinin 1)

Weak evidence from Microarray, qRT-PCR, PMID 22815788 (1):
- CYP2S1 (cytochrome P450 family 2 subfamily S member 1)

Weak evidence from PAR-CLIP, PMID 20371350 (12):
- BRWD3 (bromodomain and WD repeat domain containing 3)
- CASZ1 (castor zinc finger 1)
- DCAF8 (DDB1 and CUL4 associated factor 8)
- DMD (dystrophin)
- FLVCR1 (FLVCR choline and heme transporter 1)
- NCAN (neurocan)
- NHS (NHS actin remodeling regulator)
- RGS5 (regulator of G protein signaling 5)
- SHH (sonic hedgehog signaling molecule)
- SIGMAR1 (sigma receptor chaperone 1)
- URGCP-MRPS24 (URGCP-MRPS24 readthrough)
- ZNF655 (zinc finger protein 655)

Weak evidence from PAR-CLIP, PMID 21572407 (14):
AKIRIN1 AMER1 ARID3B BLOC1S6 CBX1 CDKN1A DMTF1 EDA2R IGLON5 KIF23 MYLK3 PLP1 RNF138 VAMP4

Weak evidence from PAR-CLIP, PMID 22012620 (5):
- ELOVL6 (ELOVL fatty acid elongase 6)
- ARHGAP35 (Rho GTPase activating protein 35)
- PORCN (porcupine O-acyltransferase)
- CLOCK (clock circadian regulator)
- PFN1 (profilin 1)

Weak evidence from PAR-CLIP, PMID 23446348 (7):
- CHAF1B (chromatin assembly factor 1 subunit B)
- EN2 (engrailed homeobox 2)
- EPHA5 (EPH receptor A5)
- HDGF (heparin binding growth factor)
- HNRNPUL1 (heterogeneous nuclear ribonucleoprotein U like 1)
- IPO5 (importin 5)
- RNF11 (ring finger protein 11)

Weak evidence from PAR-CLIP, PMID 23592263 (17):
- CCND1 (cyclin D1)
- CDK6 (cyclin dependent kinase 6)
- COLGALT1 (collagen beta(1-O)galactosyltransferase 1)
- DDX52 (DExD-box helicase 52)
- DPYSL5 (dihydropyrimidinase like 5)
- IFITM1 (interferon induced transmembrane protein 1)
- KLHL25 (kelch like family member 25)
- NKIRAS2 (NFKB inhibitor interacting Ras like 2)
- PDP2 (pyruvate dehydrogenase phosphatase catalytic subunit 2)
- PEDS1 (plasmanylethanolamine desaturase 1)
- PEDS1-UBE2V1 (PEDS1-UBE2V1 readthrough)
- PRICKLE1 (prickle planar cell polarity protein 1)
- PRRC2B (proline rich coiled-coil 2B)
- SLC9A1 (solute carrier family 9 member A1)
- TERF2IP (TERF2 interacting protein)
- UBE2V1 (ubiquitin conjugating enzyme E2 V1)
- VPS28 (VPS28 subunit of ESCRT-I)

Weak evidence from PAR-CLIP, PMID 26701625 (5):
AP2M1, DCAKD, NACC1, NKD1, PGAP4

Weak evidence from PAR-CLIP, PMID 27292025 (4):
- COTL1 (coactosin like F-actin binding protein 1)
- TPRG1L (tumor protein p63 regulated 1 like)
- TMEM184B (transmembrane protein 184B)
- C5orf46 (chromosome 5 open reading frame 46)
